EC 4.1.99.3: deoxyribodipyrimidine photo-lyase (BRENDA) (part 2 of 11)
Reaction: cyclobutadipyrimidine (in DNA) = 2 pyrimidine residues (in DNA)
Cofactors in Escherichia coli: FADH2 (the catalytic activity of the enzyme requires fully reduced FAD) [Xu 2008a]; FADH2 (contains the chromophore FADH2) [Goosen 2008]; methenyltetrahydrofolate (contains the chromophore methenyltetrahydrofolate) [Goosen 2008]; FADH2 (uses the anionic state of flavin, FADH-,as cofactor) [Kao 2008]; flavin (requires fully reduced flavin for photorepair of DNA, full oxidation to FAD is not necessary for biological function, the reaction mechanism involves electron transfer to the substrate from the excited state of the flavin in its fully reduced state FADH- with subsequent electron return within a nanosecond) [Balland 2009]; 5,10-methenyltetrahydrofolate [Sancar 2008, Henbest 2008, Vechtomova 2020]; FAD (the photolyase in its native state contains FAD in the two-electron reduced and deprotonated FADH- form, during purification under aerobic conditions, FADH- is oxidized to the rather stable blue neutral radical) [Sancar 2008]; 5,10-methenyltetrahydrofolate (acts as a light-harvesting pigment) [Murphy 2008]; FAD (the purified enzyme binds a FAD, which is in the neutral radical semiquinone form) [Murphy 2008]; FAD (the repair reaction involves electron transfer to the cyclobutane pyrimidine dimers from the photoexcited FAD cofactor in its fully reduced form) [Byrdin 2008]; FAD (flavoenzyme) [Yang 2008]; FAD (the photoexcited FAD cofactor is reduced from the semiquinone or fully oxidized state to the catalytically active FADH- state) [Henbest 2008]; 5,10-methenyltetrahydrofolate (antenna cofactor) [Thiagarajan 2010]; 5,10-methenyltetrahydrofolate (bound at the interface between N-terminal and C-terminal domain) [Mueller 2009]; 8-hydroxy-5-deazariboflavin (bound at the interface between N-terminal and C-terminal domain) [Mueller 2009]; FAD (alpha-helical domain is harboring the FAD cofactor, essential for catalysis) [Mueller 2009]; FADH2 (photoreduction of FADH proceeds along the conserved tryptophan triad W306-W359-W382) [Okafuji 2010]; FAD (critical W382 residue relative to the flavin for efficient vectorial electron transfer leading to photoreduction) [Kodali 2009]; light-driven blue light flavophotoreceptors all operate from the excited state, whether singlet oxidized (e.g., BLUF and LOV domains) or doublet semiquinone [Kodali 2009]; 5,10-methenyltetrahydrofolate (an electron transfer pathway exists in photolyase, where the 5,10-methenyltetrahydrofolate cofactor is photoreduced to 5,10-methylenetetrahydrofolate. Reduction requires the intact tryptophan triad. Photolyase forms 5,10-methylenetetrahydrofolate when treated with UV-A. Light-driven formation of 5,10-methylenetetrahydrofolate by photolyase can be coupled with the formation of NADPH in the presence of 5,10-methylenetetrahydrofolate dehydrogenase) [Moldt 2009]
Cofactors in Escherichia coli: FAD (photoreduction of FAD under blue light irradiation is faster in photolyase than in Arabidopsis cry3) [Moldt 2009]; FADH2 (heterogeneous dynamics continuously tune local configurations to optimize photolyase's function through resonance energy transfer from the antenna to the cofactor for energy efficiency and then electron transfer between the cofactor and the substrate for repair of damaged DNA) [Chang 2010]; 5,10-methylenetetrahydrofolate (antenna pigment in Escherichia coli absorbs blue/near UV light and transfers the excitation energy fast and efficiently to FADH-) [Brettel 2010]; FAD (photolyase's essential cofactor is a non-covalently bound flavin adenine dinucleotide in fully reduced state (FADH-)) [Brettel 2010]; 5,10-methenyltetrahydropterolypolyglutamate [Xu 2010b]; FAD (the physiological form of the enzyme contains a fully reduced FAD (FADH-) that is required for its activity both in vivo and in vitro. It binds a cyclobutane pyrimidine dimer (CPD) in DNA independent of light and flips the dimer out of the double helix into the active site cavity to make a stable enzyme-substrate complex. Enzyme usually purified with FAD in the blue neutral radical form. The purified enzyme can hold its radical flavin cofactor unoxidized in aerobic conditions for several days) [Xu 2010b]; FAD (light-induced reduction of FAD, and transfer of an electron from the photoexcited reduced FAD to the damaged DNA for cleaving the dimers) [Wijaya 2013]; FAD (required) [Wilson 2011]; FAD (absorption spectra of FADH+, FADH radical, and FADH- of wild-type and mutant enzymes, overview. All three flavin species and decays to zero upon completion of repair) [Liu 2011]; FAD (catalytic cofactor, 4 different redox states of flavin, overview) [Sancar 2016]; methenyltetrahydrofolate (is the solar panel or photoantenna of the enzyme) [Sancar 2016]; FAD (dependent on, adopts a uniquely folded configuration at the active site that plays a critical functional role in DNA repair, overview. Dynamics of flavin cofactor and its repair photocycles by different classes of photolyases, overview. Photolyase utilizes FADH-, not FAD- radical as the active state. Using femtosecond (fs)-resolved spectroscopy and site-directed mutagenesis, the dynamics of class I PL from Escherichia coli (EcPL) in four redox states are investigated) [Zhang 2017]; FAD (four redox states of FAD are relevant for the various functions of DNA photolyases: fully reduced FADH- required for DNA photorepair, and the two semireduced radical states FAD- radical and FADH radical formed in electron transfer reactions. Absorption spectra of wild-type EcPL and MTHF antenna-free mutant E109A/N378D EcPL, transient absorption kinetics on nano- and microsecond time scales at six characteristic wavelengths, spectral analysis of transient absorption kinetics, overview) [Mueller 2016]
Cofactors in Escherichia coli: FAD (reduced anionic flavin adenine dinucleotide (FADH-) is the critical cofactor in DNA photolyase (PL) for the repair of cyclobutane pyrimidine dimers (CPD) in UV-damaged DNA) [Narayanan 2017]; FAD analogues containing either an ethano- or etheno-bridged Ade between the AN1 and AN6 atoms (e-FAD and epsilon-FAD, respectively) are used to reconstitute apo-PL, giving e-PL and epsilon-PL, respectively. The reconstitution yield of e-PL is very poor, suggesting that the hydrophobicity of the ethano group prevents its uptake, while epsilon-PL shows 50% reconstitution yield. The substrate binding constants for epsilon-PL and rPL are identical. epsilon-PL shows a 15% higher steady-state repair yield compared to FAD-reconstituted photolyase (rPL). Evaluation of an epsilon-Ade radical intermediate versus a superexchange mechanism, preparation of apophotolyase (apo-PL) and reconstitution of apo-PL with FAD, e-FAD and epsilon-FAD, overview. Incorporation of the more hydrophobic e-FAD is so inefficient that it can not be made in sufficient quantities to study further. Ligand binding structure analysis [Narayanan 2017]; 5,10-methenyltetrahydrofolate (observed in the cleft between the two domains, where it interacts with two critical amino acid residues, Cys292 and Lys293) [Kavakli 2017]; FAD (bound in a C-terminal alpha-helix cavity, the C-terminal alpha-helical domain consists of 14 alpha-helices. FAD is held in a U-shaped conformation by interaction with 14 conserved amino acid residues) [Kavakli 2017]; FAD (steady-state spectra of flavin at various redox states and active-site solvation dynamics in photolyases, overview) [Liu 2015]; FAD (the enzyme uses a fully reduced flavin, FADH-, cofactor to repair sunlight-induced DNA lesions) [Zhang 2016]; 7,8-didemethyl-8-hydroxy-5-deazaflavin [Vechtomova 2020]
Metals and ions in Escherichia coli: no requirement for divalent cations [Sancar 1984a]
Activators (+) in Escherichia coli: 5,10-methenyltetrahydrofolylpolyglutamate (light-harvesting cofactor) [Park 1995]; FAD (enzyme contains FAD as catalytic cofactor and a second chromophore as a light harvesting antenna) [Thoma 1999]; an electric field can enhance the electron transfer from the enzyme to its substrate [Kapetanaki 2004]; FADH2 (in wild-type, substantial losses occur prior to formation of the ultimate (FADH- 306TrpH°+) charge pair but that there is no significant kinetic development in the 100 ps-to-10 ns time window. The quantum yield of FADH- W306°+ is at 19%, in reference to the established quantum yield of the long-lived excited state of [Ru(bpy)3]2+) [Byrdin 2010]; FAD (FAD binding pocket is similar to that of cryptochrome 1) [Sokolowsky 2010]; FADH2 (FADH-/FADH reduction potential of the cryptochrome1 is significantly higher than that of the photolyase at 164 mV vs normal hydrogen electrode, but it also increases upon substrate binding (to 195 mV vs normal hydrogen electrode) similar to what is observed in photolyase. FADH-/FADH reduction potential is insensitive to ATP binding) [Sokolowsky 2010]; reduction potential is unchanged in the presence of 120× molar excess of Mg-ATP [Sokolowsky 2010]; 5,10-methenyltetrahydrofolate (binds to the enzyme and acts as a light-harvesting pigment) [Wijaya 2013]; ethenoadenine (the FAD analogue accelerates UV dimer repair by DNA photolyase) [Narayanan 2017]
Inhibitors (-) in Escherichia coli: yeast DNA (inhibition due to inferences in the binding of photolyase with UV-irradiated DNA by yeast RNA) [Hejmadi 1992]; ferricyanide (blue light irradiation converts fully oxidized FAD to the semiquinone state, but in the presence of ferricyanide as electron acceptor further photoreduction to the fully reduced catalytically active form FADH- is inhibited) [Henbest 2008]
KM in Escherichia coli: 0.0001 mM for cis-syn cyclobutadipyrimidine dimer DNA [Nakayama 2004]; the entire catalytic cycle is complete in 1.2 ns, and the enzyme repairs thymine dimer with a quantum yield of 0.9 [Sancar 2016]; substrate binding and reaction kinetics, fluorescence stopped-flow experiments, overview [Schelvis 2015]; reaction kinetics, absorption spectra of wild-type EcPL and MTHF antenna-free mutant E109A/N378D EcPL, transient absorption kinetics on nano- and microsecond time scales at six characteristic wavelengths, spectral analysis of transient absorption kinetics, overview [Mueller 2016]
kcat in Escherichia coli: 0.04 s-1 for pyrimidine dimer in DNA [Sancar 1984a]; 0.073 s-1 for cyclobutadipyrimidine in DNA (for dsDNA) [Sokolowsky 2010]; 0.2167 s-1 for cyclobutadipyrimidine in DNA (for ssDNA) [Sokolowsky 2010]
Specific activity in Escherichia coli: medium-pressure UV irradiation results in a greater reduction in photolyase activity than low-pressure UV radiation. It is suggested that oxidation of the flavin adenine dinucleotide in photolyase may cause the decrease in activity [Hu 2008]; activity of freshly prepared holoenzyme methenyltetrahydrofolate + FADH is considered 100%. After methenyltetrahydrofolate cofactor removal the activity of the enzyme decreases to 70%, reconstituted oxidized photolyase shows the lowest activity with 34%. Activity after dithionite reduction: 83% [Xu 2006]
Function in Escherichia coli: metabolism (third electron transfer pathway exists in members of the photolyase family that remained undiscovered so far) [Moldt 2009]; repair mechanism and the substrate specificity that distinguish enzyme CPD-PHR from enzyme (6-4) PHR, EC 4.1.99.13, which uniquely repairs (6-4) photoproducts, using Fourier transform infrared spectroscopy, overview [Wijaya 2013]; electron-tunneling pathways and functional role of adenine moiety of wild-type and mutant enzymes, overview [Liu 2011]; during purification, the flavin undergoes changes in oxidation state and as a consequence the enzyme may exhibit colors ranging from purple to orange. Three-dimensional structure and structural basis for the proposed reaction mechanism, overview [Sancar 2016]; physiological function (UV irradiation converts two adjacent pyrimidines, including thymines, to a cyclobutane pyrimidine dimer (CPD), and the enzyme photolyase uses blue light energy to break the two abnormal bonds joining the thymines and thus converts the thymine dimer to two normal thymines. Photolyase therefore repairs DNA and eliminates the harmful effects of UV light. The blue light-absorbing component of photolyase are chromophores. Photolyase from Escherichia coli contains two chromophores, which are two-electron reduced flavin adenine dinucleotide (FADH-) and methenyltetrahydrofolate (folate). The folate acts like a solar panel, absorbing light and transferring the excitation energy to FADH-. The flavin is the actual catalyst, and upon excitation by energy transfer from folate (and less efficiently by direct absorption of a photon) it carries out the repair reaction on the CPD by a radical mechanism through a cyclic redox reaction) [Sancar 2016]; evolution (the enzyme belongs to the enzyme superfamily of photolyase/cryptochromes. Dynamics of flavin cofactor and its repair photocycles by different classes of photolyases, overview. The unified, bifurcated electron transfer mechanism elucidates the molecular origin of various repair quantum yields of different photolyases from three life kingdoms. Classes of photolyases and structures of CPD and 6-4 photolyases, overview. The diverse subfamily of CPD photolyases consists of classes I, II and III, and ssDNA PLs) [Zhang 2017]; in class I EcPL, the initial electron injection adopts dominant tunneling pathways directly from LfH- to CPD. Reaction free energy profile along the reaction coordinate for EcPL CPD repair, overview [Zhang 2017]; physiological function (CPD photolyase, a flavoenzyme containing flavin adenine dinucleotide (FAD) molecule as a catalytic cofactor, repairs UV-induced DNA damage of cyclobutane pyrimidine dimer (CPD) photoproduct using blue light. The FAD cofactor, conserved in the whole protein superfamily of photolyase/cryptochromes, adopts a unique folded configuration at the active site that plays a critical functional role in DNA repair. Class I photolyase shows electron tunneling and high repair efficiency) [Zhang 2017]
Function in Escherichia coli: physiological function (photolyases are structure-specific DNA-repair enzymes that repair DNA lesions that have been induced by ultraviolet (UV) light. Escherichia coli DNA photolyase is a DNA-repair enzyme that repairs cyclobutane pyrimidine dimers (CPDs) which are formed on DNA upon exposure of cells to ultraviolet light. The photolyase catalyzes the CPD monomerization by a light-driven electron-transfer mechanism after the enzyme-substrate complex has formed. The enzyme requires flipping of the CPD site into an extrahelical position. The photolyase is unique in that it requires the two dimerized pyrimidine bases to flip rather than just a single damaged base) [Schelvis 2015]; evolution (DNA photolyases (PLs) and evolutionarily related cryptochrome (CRY) blue-light receptors form a widespread superfamily of flavoproteins involved in DNA photorepair and signaling functions. They share a flavin adenine dinucleotide (FAD) cofactor and an electron-transfer (ET) chain composed typically of three tryptophan residues that connect the flavin to the protein surface) [Mueller 2016]; comparison of the photoactive center of wild-type Escherichia coli enzyme with the one from Arabidopsis thaliana CRY1 enzyme [Mueller 2016]; enzyme structure comparisons and molecular modeling, overview. The enzyme EcPL from Escherichia coli is mesophile. There is a significant adenine-mediated superexchange contribution to the electron transfer repair reaction when CPD is complexed with the photolyases in Anacystis nidulans (mesophile) and in the two extremophiles (Thermus thermophilus and Sulfolobus tokodaii) at their physiological temperatures. In contrast, the predominant electron transfer mechanism in the Escherichia coli photolyase at its physiological temperature (37°C) is direct electron transfer, with only about 3% of the strongest electron transfer pathways mediated by adenine. Role of adenine in the CPD repair, adenine flipping [Rousseau 2018]; reduced anionic flavin adenine dinucleotide (FADH-) is the critical cofactor in DNA photolyase (PL) for the repair of cyclobutane pyrimidine dimers (CPD) in UV-damaged DNA. The initial step involves photoinduced electron transfer from FADH- radical to the CPD. The adenine (Ade) moiety is nearly stacked with the flavin ring, an unusual conformation compared to other FAD-dependent proteins [Narayanan 2017]; evolution (the enzyme belongs to the photolyase/cryptochrome family of proteins, phylogenetic tree of the cryptochrome/photolyase family (CPF), unrooted phylogenetic tree. The cryptochrome/photolyase family (CPF) includes photoreceptors that perform different functions in different organisms. UV is responsible for the formation of two major types of damage-associated photoproducts on DNA: cyclobutane pyrimidine dimers (CPDs) and pyrimidine-pyrimidone (6-4) photoproducts (Pyr [6-4] Pyr). Two different types of photolyases were eventually discovered: CPD and (6-4) photolyases (EC 4.1.99.13). CPD photolyases repair pyrimidine dimers, while (6-4) photolyases repair Pyr[6-4]Pyr photoproducts) [Kavakli 2017]
Function in Escherichia coli: physiological function (UV is responsible for the formation of damage-associated photoproducts on DNA: cyclobutane pyrimidine dimers (CPDs) and pyrimidine-pyrimidone (6-4) photoproducts (Pyr [6-4] Pyr). CPD photolyases repair pyrimidine dimers. Photolyases repair ultraviolet-induced DNA damage by a process known as photoreactivation using photons absorbed from the blue end of the light spectrum) [Kavakli 2017]; analysis of flavin in various redox states and the active-site solvation dynamics in photolyases, and dynamics of a similar CPD biomimetic system but with low repair efficiency, overview. High repair quantum yield by CPD photolyases. Ultrafast active-site solvation dynamics in photolyases. Dynamic solvation in binding and active sites plays a critical role in protein recognition and enzyme reaction and such local motions optimize spatial configurations and minimize energetic pathways. X-ray structures and molecular dynamics (MD) simulations show certain water molecules trapped at the active sites besides charged and polar amino acids surrounding the functional chromophore of FADH-. Thus, upon excitation the local polar environments at the active sites proceed to a series of relaxations [Liu 2015]; physiological function (photolyase, a class of flavoproteins, restores damaged DNA through absorption of blue light, CPD photolyase uses blue light to repair ultraviolet-induced DNA damage, cyclobutane pyrimidine dimers (CPDs), repair dynamics and mechanisms, cyclic electron-transfer reaction photocycle, overview) [Liu 2015]; evolution (CPD photolyases are highly diversified and can be subdivided into three classes (I to III), as well as single-stranded DNA (ssDNA)-specific PLs. Unrooted phylogenetic tree of the PL-CRY protein family and representative members. The class II PL is distant from the other subfamilies, critical active-site residues that vary between the class I PLs and the other subfamilies, overview) [Zhang 2016]; physiological function (CPD photolyase is a blue-light-activated enzyme that repairs ultraviolet-induced DNA damage which occurs in the form of cyclobutane pyrimidine dimers (CPDs). The enzyme uses a fully reduced flavin (FADH-) cofactor to repair sunlight-induced DNA lesions) [Zhang 2016]; physiological function (the enzyme repairs DNA damage caused by UV-B radiation by exposure to UV-A/blue light simultaneously or subsequently) [Vechtomova 2020]
Post-translational modification in Escherichia coli: side-chain modification (5 mannose, 7 glucose, 3 N-acetylglucosamine in N-glycosidic linkage to Asp) [Sutherland 1981]; side-chain modification (associated with a small RNA that contains ribose and the four RNA bases, uracil, adenine, guanine and cytosine. 10-15 bases per enzyme monomer) [Sutherland 1981]; side-chain modification (glycoprotein) [Sutherland 1981, Snapka 1980]; side-chain modification (associated with RNA, approximately 10 nucleotides per enzyme molecule, containing uracil, adenine, guanine, and cytosine with no unusual bases) [Snapka 1980]; side-chain modification (13% carbohydrate by weight, composed of mannose, galactose, glucose and N-acetylglucosamine) [Snapka 1980]
Variants in Escherichia coli: W306F (non-photoreducible mutant, like the wild-type enzyme the mutant enzyme carries out at least 25 rounds of photorepair at the same rate) [Kavakli 2004]; E109D mutant enzyme is unable to bind the methenyltetrahydrofolate cofactor under any conditions examined [Henry 2004]; E109Q mutant enzyme is unable to bind the methenyltetrahydrofolate cofactor under any conditions examined [Henry 2004]; H44F binds and retains methenyltetrahydrofolate under normal reconstitution conditions [Henry 2004]; H44F mutant enzyme retains no methenyltetrahydrofolate upon purification [Henry 2004]; L375H binds methenyltetrahydrofolate more weakly than wild-type enzyme [Henry 2004]; N108L binds and retains methenyltetrahydrofolate under normal reconstitution conditions [Henry 2004]; N108L mutant enzyme retains no methenyltetrahydrofolate upon purification [Henry 2004]; mutation of Q403 and K406 affect the affinity toward cyclobutane-pyrimidine dimer-containing DNA [Essen 2006]; R342A (conserved arginine forms a salt bridge with phosphate+1. Among several active-site mutants this R/A mutant is found to exhibit the greatest effect by lowering the selectivity toward cyclobutane-pyrimidine dimer-containing DNA 32-fold and the quantum yield of CPD cleavage from 98% to about 60%) [Essen 2006]; N378S (the recombinant mutant photolyase contains oxidized FAD (FADox) but not FADH after routine purification procedures, the mutant protein contains FADH in vivo as the wild type enzyme, the mutant photolyase is photoreducible and capable of binding cyclobutadipyrimidine dimers in DNA, but catalytically inert) [Xu 2008a]; N378S (the mutation stabilizes the oxidized state of the flavin) [Balland 2009]; W306F (in the W306F mutant, the terminal tryptophan W306 is replaced by an isosteric phenylalanine that is much harder to oxidize, thus leaving the electron-transfer chain cut off after the second tryptophan W359, the W359 radical formed in the W306F mutant photolyase is in its neutral form already at 10 ns after excitation) [Byrdin 2008]; E109A (non-5,10-methenyltetrahydrofolate-binding mutant) [Henbest 2008]; E109A (lacks the antenna cofactor) [Thiagarajan 2010]; E109A (is catalytically active but unable to bind the second cofactor methenyltetrahydrofolate) [Okafuji 2010]; W306F (lacks the ultimate intrinsic electron donor (terminal tryptophan replaced by redox inert phenylalanine), shows an important deprotonation/recombination process with a time constant of 0.85 ns) [Byrdin 2010]
Variants in Escherichia coli: N341A (life-time of 2.9 ns compared to 1.3 ns for the wild-type enzyme) [Chang 2010]; N378S (mutant shows no stable radical state of the cofactor FADH. Furthermore, catalytic activity is lost) [Xu 2010b]; W277E (the binding affinity for CPD substrate is lower for 1000fold, although the photochemical properties and the quantum yields for catalyses (under the irradiation wavelengths at 366nm and 384 nm) of the mutant is indistinguishable from the wild-type enzyme) [Xu 2010b]; W277R (the binding affinity for CPD substrate is lower for 300fold, although the photochemical properties and the quantum yields for catalyses (under the irradiation wavelengths at 366nm and 384 nm) of the mutant is indistinguishable from the wild-type enzyme) [Xu 2010b]; E109A (site-directed mutagenesis, inactive mutant) [Wijaya 2013]; E274A (site-directed mutagenesis of a residue near the substrate side) [Liu 2011]; E274A (site-directed mutagenesis of an active site residue) [Liu 2011]; M345A (site-directed mutagenesis of an active site residue) [Liu 2011]; N378C (site-directed mutagenesis of a residue near the flavin cofactor side) [Liu 2011]; N378C (site-directed mutagenesis of an active site residue) [Liu 2011]; R226A (site-directed mutagenesis of an active site residue) [Liu 2011]; R342A (site-directed mutagenesis of an active site residue) [Liu 2011]; N378D (site-directed mutagenesis, the asparagine facing the N5 of the FAD isoalloxazine is replaced by aspartic acid, known to protonate FAD- radical (formed by electron transfer from the tryptophan chain) in plant cryptochromes (CRYs). But the mutant protein does not show this protonation. EcPL mutant protein approaches the flavin with similar kinetics to that of the aspartic acid at the corresponding position in plant CRY, but is unable to fully transfer the proton to N5 of the flavin, resulting in a FAD radical with unusual spectral properties. Possibly, the pKa values of FADH radical and/or this aspartic acid in the EcPL N378D mutant protein differ from those in native plant CRY, such that proton transfer is energetically disfavored. Absorption kinetics compared to wild-type) [Mueller 2016]; W306F (naturally occuring mutant) [Kavakli 2017]; E274A (site-directed mutagenesis of an active site residue near the substrate side, has critical effect on repair efficiency) [Liu 2015]; M345A (site-directed mutagenesis of an active site residue, has a poor effect on repair efficiency) [Liu 2015]; N378C (site-directed mutagenesis of an active site residue near the cofactor side, has critical effect on repair efficiency) [Liu 2015]
Variants in Escherichia coli: R226A (site-directed mutagenesis of an active site residue, has a poor effect on repair efficiency) [Liu 2015]; R342A (site-directed mutagenesis of an active site residue, has a poor effect on repair efficiency) [Liu 2015]
Subunits in Escherichia coli: monomer (1 * 53994) [Sancar  1987]; monomer (1 * 49000, SDS-PAGE) [Sancar 1984a]; x * 35200, SDS-PAGE [Sutherland 1981, Snapka 1977, Boatwright 1975]; monomer [Sutherland 1981]; x * 53994, calculation from nucleotide sequence [Sancar 1990]; the N-terminal alpha/beta domain is a typical dinucleotide-binding domain with five beta-sheets and five alpha-helices. The C-terminal alpha-helical domain consists of 14 alpha-helices, with structural analysis indicating a cavity at the center where the FAD is found [Kavakli 2017]
Molecular weight in Escherichia coli: 49000 Da [Sancar  1987]; 53990 Da [Sancar  1987]; 53994 Da (1 * 53994) [Sancar  1987]; 49000 Da (gel filtration) [Sancar 1984a]; 35200 Da (x * 35200, SDS-PAGE) [Sutherland 1981, Snapka 1977, Boatwright 1975]; 36800 Da (gel filtration, sedimentation velocity ultracentrifugation) [Snapka 1980]; 53994 Da (x * 53994, calculation from nucleotide sequence) [Sancar 1990]; 49000 Da (SDS-PAGE) [Goosen 2008]; 54000 Da (roughly estimated molecular weight) [Byrdin 2008]
pH optimum in Escherichia coli: 7 (assay at) [Wilson 2011]
Temperature optimum in Escherichia coli: 15 °C (fluorescence measurements taken at) [Yang 2006]; 20 °C (assay at) [Xu 2006]; 25 °C (assay at) [Wilson 2011]
Temperature range in Escherichia coli: temperature dependence of the binding enthalpy for dsDNA and damaged DNA, overview [Wilson 2011]
Stability in Escherichia coli: life-time of wild-type enzyme is 1.3 ns [Chang 2010]
Storage in Escherichia coli: -20°C, stable for years in 40% glycerol [Sutherland 1981]; -70°C, glycerol to a final concentration of 50% (v/v) is added to the photolyase [Sancar 2006]; -80°C, 2-mercaptoethanol, 20% glycerol [Thiagarajan 2010]; -70°C, 0.05 M sodium phosphate, pH 7.0, 0.1 M NaCl, 20% (v/v) glycerol [Okafuji 2010]; -80°C, 50% glycerol [Kodali 2009]; -80°C, for years [Sokolowsky 2010]

References:
[Sancar  1987] Sancar , G.B.; Sancar, A. Structure and function of DNA photolyases (1987), Trends Biochem. Sci., 12, 259-261.
[Sancar 1984a] Sancar, A.; Smith, F.W.; Sancar, G.B. Purification of Escherichia coli DNA photolyase (1984), J. Biol. Chem., 259, 6028-6032.
[Sutherland 1981] Sutherland, B.M. Photoreactivating enzymes (1981), The Enzymes, 3rd Ed. (Boyer, P. D. , ed. ), 14, 481-505.
[Snapka 1980] Snapka, R.M.; Sutherland, B.M. Escherichia coli photoreactivating enzyme: purification and properties (1980), Biochemistry, 19, 4201-4208.
[Snapka 1977] Snapka, R.M.; Fuselier, C.O. Photoreactivating enzyme from Escherichia coli (1977), Photochem. Photobiol., 25, 415-420.
[Boatwright 1975] Boatwright, D.T.; Madden, J.J.; Denson, J.; Werbin, H. Yeast DNA photolyase: molecular weight, subunit structure, and reconstruction of active enzyme from its subunits (1975), Biochemistry, 14, 5418-5421.
[Hejmadi 1992] Hejmadi, V.S.; Verma, N.C. Presence of RNA from yeast inhibits the photoreactivation of UV-irradiated DNA by Phr A photolyase from Escherichia coli (1992), Indian J. Exp. Biol., 30, 756-758.
[Park 1995] Park, H.W.; Kim, S.T.; Sancar, A.; Deisenhofer, J. Crystal structure of DNA photolyase from Escherichia coli [see comments (1995), Science, 268, 1866-1872.
[Sancar 1990] Sancar, G.B. DNA photolyases: physical properties, action mechanism, and roles in dark repair (1990), Mutat. Res., 236, 147-160.
[Thoma 1999] Thoma, F. Light and dark in chromatin repair: repair of UV-induced DNA lesions by photolyase and nucleotide excision repair (1999), EMBO J., 18, 6585-6598.
[Nakayama 2004] Nakayama, T.; Todo, T.; Notsu, S.; Nakazono, M.; Zaitsu, K. Assay method for Escherichia coli photolyase activity using single-strand cis-syn cyclobutane pyrimidine dimer DNA as substrate (2004), Anal. Biochem., 329, 263-268.
[Kavakli 2004] Kavakli, I.H.; Sancar, A. Analysis of the role of intraprotein electron transfer in photoreactivation by DNA photolyase in vivo (2004), Biochemistry, 43, 15103-15110.
[Henry 2004] Henry, A.A.; Jimenez, R.; Hanway, D.; Romesberg, F.E. Preliminary characterization of light harvesting in E. coli DNA photolyase (2004), ChemBioChem, 5, 1088-1094.
[Kapetanaki 2004] Kapetanaki, S.M.; Ramsey, M.; Gindt, Y.M.; Schelvis, J.P.M. Substrate electric dipole moment exerts a pH-dependent effect on electron transfer in Escherichia coli photolyase (2004), J. Am. Chem. Soc., 126, 6214-6215.
[Hu 2008] Hu, J.; Quek, P.H. Effects of UV radiation on photolyase and implications with regards to photoreactivation following low- and medium-pressure UV disinfection (2008), Appl. Environ. Microbiol., 74, 327-328.
[Yang 2006] Yang, K.; Stanley, R.J. Differential distortion of substrate occurs when it binds to DNA photolyase: a 2-aminopurine study (2006), Biochemistry, 45, 11239-11245.
[Xu 2006] Xu, L.; Zhang, D.; Mu, W.; van Berkel, W.J.; Luo, Z. Reversible resolution of flavin and pterin cofactors of His-tagged Escherichia coli DNA photolyase (2006), Biochim. Biophys. Acta, 1764, 1454-1461.
[Essen 2006] Essen, L.O.; Klar, T. Light-driven DNA repair by photolyases (2006), Cell. Mol. Life Sci., 63, 1266-1277.
[Sancar 2006] Sancar, G.B.; Sancar, A. Purification and characterization of DNA photolyases (2006), Methods Enzymol., 408, 121-156.
[Xu 2008a] Xu, L.; Mu, W.; Ding, Y.; Luo, Z.; Han, Q.; Bi, F.; Wang, Y.; Song, Q. Active site of Escherichia coli DNA photolyase: Asn378 is crucial both for stabilizing the neutral flavin radical cofactor and for DNA repair (2008), Biochemistry, 47, 8736-8743.
[Goosen 2008] Goosen, N.; Moolenaar, G.F. Repair of UV damage in bacteria (2008), DNA Repair, 7, 353-379.
[Kao 2008] Kao, Y.T.; Tan, C.; Song, S.H.; Oztuerk, N.; Li, J.; Wang, L.; Sancar, A.; Zhong, D. Ultrafast dynamics and anionic active states of the flavin cofactor in cryptochrome and photolyase (2008), J. Am. Chem. Soc., 130, 7695-7701.
[Balland 2009] Balland, V.; Byrdin, M.; Eker, A.P.; Ahmad, M.; Brettel, K. What makes the difference between a cryptochrome and DNA photolyase? A spectroelectrochemical comparison of the flavin redox transitions (2009), J. Am. Chem. Soc., 131, 426-427.
[Sancar 2008] Sancar, A. Structure and function of photolyase and in vivo enzymology: 50th Anniversary (2008), J. Biol. Chem., 283, 32153-32157.
[Murphy 2008] Murphy, A.K.; Tammaro, M.; Cortazar, F.; Gindt, Y.M.; Schelvis, J.P. Effect of the cyclobutane cytidine dimer on the properties of Escherichia coli DNA photolyase (2008), J. Phys. Chem. B, 112, 15217-15226.
[Byrdin 2008] Byrdin, M.; Villette, S.; Espagne, A.; Eker, A.P.; Brettel, K. Polarized transient absorption to resolve electron transfer between tryptophans in DNA photolyase (2008), J. Phys. Chem. B, 112, 6866-6871.
[Yang 2008] Yang, K.; Stanley, R.J. The extent of DNA deformation in DNA photolyase-substrate complexes: a solution state fluorescence study (2008), Photochem. Photobiol., 84, 741-749.
[Henbest 2008] Henbest, K.B.; Maeda, K.; Hore, P.J.; Joshi, M.; Bacher, A.; Bittl, R.; Weber, S.; Timmel, C.R.; Schleicher, E. Magnetic-field effect on the photoactivation reaction of Escherichia coli DNA photolyase (2008), Proc. Natl. Acad. Sci. USA, 105, 14395-14399.
[Thiagarajan 2010] Thiagarajan, V.; Villette, S.; Espagne, A.; Eker, A.P.; Brettel, K.; Byrdin, M. DNA repair by photolyase: a novel substrate with low background absorption around 265 nm for transient absorption studies in the UV (2010), Biochemistry, 49, 297-303.
[Mueller 2009] Mueller, M.; Carell, T. Structural biology of DNA photolyases and cryptochromes (2009), Curr. Opin. Struct. Biol., 19, 277-285.
[Okafuji 2010] Okafuji, A.; Biskup, T.; Hitomi, K.; Getzoff, E.D.; Kaiser, G.; Batschauer, A.; Bacher, A.; Hidema, J.; Teranishi, M.; Yamamoto, K.; Schleicher, E.; Weber, S. Light-induced activation of class II cyclobutane pyrimidine dimer photolyases (2010), DNA Repair, 9, 495-505.
[Kodali 2009] Kodali, G.; Siddiqui, S.U.; Stanley, R.J. Charge redistribution in oxidized and semiquinone E. coli DNA photolyase upon photoexcitation: stark spectroscopy reveals a rationale for the position of Trp382 (2009), J. Am. Chem. Soc., 131, 4795-4807.
[Moldt 2009] Moldt, J.; Pokorny, R.; Orth, C.; Linne, U.; Geisselbrecht, Y.; Marahiel, M.A.; Essen, L.O.; Batschauer, A. Photoreduction of the folate cofactor in members of the photolyase family (2009), J. Biol. Chem., 284, 21670-21683.
[Byrdin 2010] Byrdin, M.; Lukacs, A.; Thiagarajan, V.; Eker, A.P.; Brettel, K.; Vos, M.H. Quantum yield measurements of short-lived photoactivation intermediates in DNA photolyase: toward a detailed understanding of the triple tryptophan electron transfer chain (2010), J. Phys. Chem. A, 114, 3207-3214.
[Sokolowsky 2010] Sokolowsky, K.; Newton, M.; Lucero, C.; Wertheim, B.; Freedman, J.; Cortazar, F.; Czochor, J.; Schelvis, J.P.; Gindt, Y.M. Spectroscopic and Thermodynamic Comparisons of Escherichia coli DNA Photolyase and Vibrio cholerae Cryptochrome 1 (2010), J. Phys. Chem. B, 114, 7121-7130.
[Chang 2010] Chang, C.W.; Guo, L.; Kao, Y.T.; Li, J.; Tan, C.; Li, T.; Saxena, C.; Liu, Z.; Wang, L.; Sancar, A.; Zhong, D. Ultrafast solvation dynamics at binding and active sites of photolyases (2010), Proc. Natl. Acad. Sci. USA, 107, 2914-2919.
[Brettel 2010] Brettel, K.; Byrdin, M. Reaction mechanisms of DNA photolyase (2010), Curr. Opin. Struct. Biol., 20, 693-701.
[Xu 2010b] Xu, L.; Zhu, G. The roles of several residues of Escherichia coli DNA photolyase in the highly efficient photo-repair of cyclobutane pyrimidine dimers (2010), J. Nucleic Acids, 2010, 794782.
[Wijaya 2013] Wijaya, I.M.; Zhang, Y.; Iwata, T.; Yamamoto, J.; Hitomi, K.; Iwai, S.; Getzoff, E.D.; Kandori, H. Detection of distinct alpha-helical rearrangements of cyclobutane pyrimidine dimer photolyase upon substrate binding by Fourier transform infrared spectroscopy (2013), Biochemistry, 52, 1019-1027.
[Wilson 2011] Wilson, T.J.; Crystal, M.A.; Rohrbaugh, M.C.; Sokolowsky, K.P.; Gindt, Y.M. Evidence from thermodynamics that DNA photolyase recognizes a solvent-exposed CPD lesion (2011), J. Phys. Chem. B, 115, 13746-13754.
[Liu 2011] Liu, Z.; Tan, C.; Guo, X.; Kao, Y.T.; Li, J.; Wang, L.; Sancar, A.; Zhong, D. Dynamics and mechanism of cyclobutane pyrimidine dimer repair by DNA photolyase (2011), Proc. Natl. Acad. Sci. USA, 108, 14831-14836.
[Sancar 2016] Sancar, A. Mechanisms of DNA repair by photolyase and excision nuclease (Nobel lecture) (2016), Angew. Chem. Int. Ed. Engl., 55, 8502-8527 .
[Zhang 2017] Zhang, M.; Wang, L.; Zhong, D. Photolyase dynamics and electron-transfer mechanisms of DNA repair (2017), Arch. Biochem. Biophys., 632, 158-174 .
[Schelvis 2015] Schelvis, J.P.; Zhu, X.; Gindt, Y.M. Enzyme-substrate binding kinetics indicate that photolyase recognizes an extrahelical cyclobutane thymidine dimer (2015), Biochemistry, 54, 6176-6185 .
[Mueller 2016] Mueller, P.; Brettel, K.; Grama, L.; Nyitrai, M.; Lukacs, A. Photochemistry of wild-type and N378D mutant E. coli DNA photolyase with oxidized FAD cofactor studied by transient absorption spectroscopy (2016), Chemphyschem, 17, 1329-1340 .
[Rousseau 2018] Rousseau, B.J.G.; Shafei, S.; Migliore, A.; Stanley, R.J.; Beratan, D.N. Determinants of photolyases DNA repair mechanism in Mesophiles and Extremophiles (2018), J. Am. Chem. Soc., 140, 2853-2861 .
[Narayanan 2017] Narayanan, M.; Singh, V.R.; Kodali, G.; Moravcevic, K.; Stanley, R.J. An ethenoadenine FAD analog accelerates UV dimer repair by DNA photolyase (2017), Photochem. Photobiol., 93, 343-354 .
[Kavakli 2017] Kavakli, I.H.; Baris, I.; Tardu, M.; Guel, S.; Oener, H.; Cal, S.; Bulut, S.; Yarparvar, D.; Berkel, C.; Ustaoglu, P.; Aydin, C. The photolyase/cryptochrome family of proteins as DNA repair enzymes and transcriptional repressors (2017), Photochem. Photobiol., 93, 93-103 .
[Liu 2015] Liu, Z.; Wang, L.; Zhong, D. Dynamics and mechanisms of DNA repair by photolyase (2015), Phys. Chem. Chem. Phys., 17, 11933-11949 .
[Zhang 2016] Zhang, M.; Wang, L.; Shu, S.; Sancar, A.; Zhong, D. Bifurcating electron-transfer pathways in DNA photolyases determine the repair quantum yield (2016), Science, 354, 209-213 .
[Vechtomova 2020] Vechtomova, Y.L.; Telegina, T.A.; Kritsky, M.S. Evolution of proteins of the DNA photolyase/cryptochrome family (2020), Biochemistry, 85, S131-S153.